Pathway figure: The hippo signaling pathway in pneumonia
Paper: Hippo signaling pathway and respiratory diseases. Weifeng Tang, et al. Cell Death Discov. 2022;8:213. PMC9021242, F4

Caption: S. pneumoniae capsule invades lung tissue and activates NF-κB in AECIIs. NF-κB is involved in regulating lung inflammation by initiating inflammatory mediators, pro-inflammatory cytokines, and chemokines. At this point, YAP activates IκBa which inhibits NF-κB, thereby alleviating the lung inflammation. The loss of YAP in AECIIs promotes the expression of inflammatory genes and the continued accumulation of inflammatory cells, resulting in persistent of lung inflammation and alveolar fibrosis. Note: IL interleukin, AECIIs type II alveolar epithelial cells, AECIs type I alveolar epithelial cells, NF-κB nuclear factor-κB.
